Cdk4: innate immunity interactions
Curated in InnateDB. Organism: Mus musculus.

- Gata4 physically associates with Cdk4 promoter (physical association; Cdk4 DNA). chromatin immunoprecipitation assay, heart ventricle, PMID 24858909
- Tbx5 physically associates with Cdk4 promoter (physical association; Cdk4 DNA). chromatin immunoprecipitation assay, heart ventricle, PMID 24858909